Compound: Cephalotaxine
KEGG compound C10580

## Properties
Formula: C18H21NO4
Exact mass: 315.1471
Mol weight: 315.36

## Classification
Phytochemical compounds > Alkaloids > Alkaloids derived from tyrosine > Isoquinoline alkaloids

## Cross-references
CAS: 24316-19-6
PubChem: 12763
ChEBI: 3540
KNApSAcK: C00002324 C00027319
J-GLOBAL: J16.710J
